A KEGG ortholog group

[Pathways]
  Autophagy - yeast (map04138)

[Functional classification]
  KEGG Orthology (KO) > Brite Hierarchies > Protein families: genetic information processing > Membrane trafficking
  Membrane trafficking > Autophagy > Cytoplasm to vacuolar targeting (CVT) pathway > Other Cvt associated proteins

This ortholog is autophagy-related protein 27.
KEGG ortholog K21141
Symbol: ATG27

[Genes in model organisms]
  Saccharomyces cerevisiae (budding yeast): ATG27

[Cross-references]
  TC: 9.A.15.1

[References]
  Yen WL et al. Atg27 is required for autophagy-dependent cycling of Atg9. Mol Biol Cell 18:581-93 (2007) doi:10.1091/mbc.E06-07-0612
